TGFB and BMP receptors and their signaling pathways
Emerging role of BMPs/BMPR2 signaling pathway in treatment for pulmonary fibrosis. Qinmao Ye, et al. Biomed Pharmacother. 2024 Aug 23;178(NA). PMC11364484, F2

BMP type I receptors have 4 subtypes including ALK1 (ACVRL1), ALK2 (ACVR1), ALK3 (BMPR1A) and ALK6 (BMPR1B); type II receptors consist of ACVR2A (ActRIIA), ACVR2B (ActRIIB) and BMPR2B (BMPR2). TGF-β signaling pathway plays a pro-fibrotic role to promote the α-smooth muscle actin (SMA), fibronectin (FN), and collagen expression; while BMP signaling pathway indicates the anti-fibrotic function

Candidate Homo sapiens genes, from OCR of the figure and alias matching: SMAD2, SMAD3, ACVR2A, ACVRL1, BMPR2, BMPR1A, BMPR1B, SMAD5, SMAD1, SMAD4, ID1, ID2
